Nerve Pain
Organism: Homo sapiens
Source: DisGeNet, disease

Members (15):
- AGER, CACNA2D1, CXCR4, CYP17A1, GAL, GFRA1, GRM5, HMGB1, HTR2C, NTRK1, OPRM1, SCN10A, SCN9A, TAC1, TNF